Pathway: AMP biosynthesis via salvage pathway
Organism: Mycobacteroides abscessus (strain ATCC 19977 / DSM 44196 / CCUG 20993 / CIP 104536 / JCM 13569 / NCTC 13031 / TMC 1543 / L948) (Mycobacterium abscessus)

Class: Purine metabolism

Sub-pathway: AMP from ADP
Step 1 of 1: Adenylate kinase, gene adk (MAB_3783c), UniProt B1MGB3, EC 2.7.4.3
  AMP + ATP = 2 ADP [RHEA:12973]
  Location: Cytoplasm
  Evidence for the pathway: by sequence model

Sub-pathway: AMP from adenine
Step 1 of 1: Adenine phosphoribosyltransferase, gene apt (MAB_2877c), UniProt B1MCI5, EC 2.4.2.7
  AMP + diphosphate = 5-phospho-alpha-D-ribose 1-diphosphate + adenine [RHEA:16609]
  Location: Cytoplasm
  Function: Catalyzes a salvage reaction resulting in the formation of AMP, that is energically less costly than de novo synthesis.
  Evidence for the pathway: by sequence model
